# PSAT1
Type: protein
Organism: Homo sapiens
Identifier: Q9Y617
Protein name: Phosphoserine aminotransferase

Targets:
- PSAT1 up-regulates the activity of 3-phosphonatooxypyruvate(3-) (small molecule) by chemical modification. PMID 30034403
- PSAT1 up-regulates the activity of O-phosphonato-L-serine(2-) (small molecule) by chemical modification. PMID 30034403